Organism: Homo sapiens

Regulation collected from pathway and interaction resources:
1. CDC42 (Cell division control protein 42 homolog) activates or inhibits [this gene product] [BioGRID, CA1, Cui2007, DIP, DOMINO, HINT, HPRD, InnateDB, IntAct, KEGG, SPIKE, Wang; PMID 9182573, 8798539, 9199170, 17563371, 8670801, 12745076, 18809683, 21876773, 26496610, 35271311, 8702968, 9535855, 12900413, 8756646, 12377780, 17145710]
2. RAC1 (Ras-related C3 botulinum toxin substrate 1) activates or inhibits [this gene product] [CA1, HINT, HPRD, InnateDB, IntAct, KEGG, SPIKE, Wang; PMID 8798539, 9199170, 18809683, 21451103, 23982733, 28007913, 35271311, 9535855, 19079338, 8670801, 8702968, 8756646, 15217908, 31980649]
3. CALM3 (Calmodulin-3) activates [this gene product] [CA1, Cui2007, HINT, InnateDB, Wang; PMID 11809768, 8670801, 11734550, 12446675, 26496610, 33961781, 35271311, 10608854, 12377780, 9182573]
4. PRKCA (Protein kinase C alpha type) activates [this gene product] [HPRD, PhosphoSite, REACH, SIGNOR, Sparser, iPTMnet, phosphoELM; PMID 15355962, 15695813, 21349850, 27815503, 28739799, 31474712, 25618329, 25733387]
5. CALM1 (Calmodulin-1) activates [this gene product] [BioGRID, CA1, Cui2007, HPRD, InnateDB, Wang; PMID 12446675, 11809768, 8670801, 10608854, 11734550, 12377780, 9182573]
6. CALM2 (Calmodulin-2) activates [this gene product] [CA1, Cui2007, InnateDB, Wang; PMID 11809768, 8670801, 10608854, 11734550, 12377780, 12446675, 9182573]
7. EGFR (Epidermal growth factor receptor) acts on [this gene product] [BioGRID, IntAct, NetPath, REACH; PMID 19114553, 21349850, 12577067, 22182509]
8. PRKCE (Protein kinase C epsilon type) activates [this gene product] [HPRD, PhosphoPoint, PhosphoSite, SIGNOR, Sparser, iPTMnet, phosphoELM; PMID 15355962, 15695813, 19295129, 21349850]
9. IKBKB (Inhibitor of nuclear factor kappa-B kinase subunit beta) acts on [this gene product] [PhosphoPoint, SPIKE; PMID 14743216, 17145710]
10. MAP3K3 (Mitogen-activated protein kinase kinase kinase 3) acts on [this gene product] [PhosphoPoint, SPIKE; PMID 14743216, 17145710]
11. MAP4K3 (Mitogen-activated protein kinase kinase kinase kinase 3) activates [this gene product] [PhosphoSite, REACH, SIGNOR, Sparser; PMID 31431460, 31640697]
12. MAPK1 (Mitogen-activated protein kinase 1) acts on [this gene product] [HPRD, InnateDB, PhosphoPoint; PMID 1497021909368021, 15655247]
13. RIPK3 (Receptor-interacting serine/threonine-protein kinase 3) acts on [this gene product] [PhosphoPoint, SPIKE; PMID 14743216, 17145710]
14. S100B (Protein S100-B) activates [this gene product] [HINT, HPRD, InnateDB, Wang; PMID 12377780, 33961781]
15. CLASP2 (CLIP-associating protein 2) activates [this gene product] [SIGNOR; PMID 19638411]
16. KDR (Vascular endothelial growth factor receptor 2) acts on [this gene product] [HPRD, InnateDB, PhosphoPoint; PMID 15217908]
17. MET (Hepatocyte growth factor receptor) activates [this gene product] [PhosphoSite, SIGNOR; PMID 33087447]
18. PRKACA (cAMP-dependent protein kinase catalytic subunit alpha) acts on [this gene product] [HPRD, PhosphoPoint; PMID 12938160]
19. SRC (Proto-oncogene tyrosine-protein kinase Src) activates [this gene product] [PhosphoSite, SIGNOR; PMID 33087447]
20. Signalling regulators without a cited paper, each activates [this gene product]: ILK, MYB, RAC2, RAC3 [Wang]
21. FOXP3 (Forkhead box protein P3) regulates transcription of [this gene product] [HTRIdb; PMID 20554955]
22. hsa-miR-124-3p targets the mRNA of [this gene product] [miRTarBase; PMID 15685193, 19843643, 21196113, 26934121]
23. Phosphorylation at Ser480 by MAP4K3 [PhosphoSite, REACH, SIGNOR, Sparser; PMID 31431460, 31640697]
24. Phosphorylation at Ser1443 by PRKCA [HPRD, PhosphoSite, REACH, SIGNOR, Sparser, phosphoELM; PMID 15355962, 15695813, 21349850, 25618329, 25733387]; PRKCE [HPRD, KEA, PhosphoSite, SIGNOR, Sparser, phosphoELM; PMID 15355962, 15695813, 19295129, 21349850]
25. Phosphorylation at Tyr1510 by SRC [PhosphoSite, SIGNOR; PMID 33087447]; MET [PhosphoSite, SIGNOR; PMID 33087447]
26. Binding partners, no direction known: ACTN4 [HINT, IntAct; PMID 22662192, 26496610]; AKAP5 [HPRD, InnateDB; PMID 12938160]; AKT1 [Cui2007, Wang]; CDH1 [HPRD, Wang; PMID 10608854]; CLIP1 [CA1, Cui2007, HPRD, Wang; PMID 12361581, 12110184]; CXCR2 [InnateDB, IntAct; PMID 21876773]; ERBB2 [InnateDB, IntAct; PMID 21724847]; GRB2 [DOMINO, NetPath, SPIKE; PMID 12577067, 17145710]; [this gene product] [HINT, InnateDB, NetPath; PMID 11238950, 27798963, 12577067, 17563371]; MPRIP [NetPath, SPIKE; PMID 12577067, 14743216]; MYL6B [BioGRID, HINT; PMID 21428964, 26496610, 35271311]; NPHS1 [HPRD, Lit-BM-17; PMID 15634346, 22662192]; SHC1 [NetPath, SPIKE; PMID 12577067, 20075861]; STAU1 [HPRD, InnateDB, SPIKE; PMID 15121898, 16049941]; TSG101 [HPRD, Lit-BM-17, SPIKE; PMID 17853893]; YWHAZ [HINT, InnateDB, SPIKE; PMID 15161933, 16161933]

Intercellular roles and location: intracellular, plasma membrane
NetPath pathways: Epidermal growth factor receptor (EGFR)

Target: IQGAP1
Identifier: P46940
Protein name: Ras GTPase-activating-like protein IQGAP1